P protein (gene OCA2, UniProt Q04671, HMDBP10790, locus 15q); also called Melanocyte-specific transporter protein, Pink-eyed dilution protein homolog

Organism: Homo sapiens
Location: Melanosome membrane; Multi-pass membrane protein
General function: Involved in arsenite transmembrane transporter activity
Specific function: Could be involved in the transport of tyrosine, the precursor to melanin synthesis, within the melanocyte. Regulates the pH of melanosome and the melanosome maturation. One of the components of the mammalian pigmentary system. Seems to regulate the post-translational processing of tyrosinase, which catalyzes the limiting reaction in melanin synthesis. May serve as a key control point at which ethnic skin color variation is determined. Major determinant of brown and/or blue eye color
Domains: CitMHS (PF03600)

Associated metabolites:
Melanin

Gene Ontology:
Component: cell part; membrane part; intrinsic to membrane; integral to membrane
Function: organic acid transmembrane transporter activity; arsenite transmembrane transporter activity; citrate transmembrane transporter activity; tricarboxylic acid transmembrane transporter activity; inorganic anion transmembrane transporter activity; anion transmembrane transporter activity; carboxylic acid transmembrane transporter activity; ion transmembrane transporter activity; substrate-specific transmembrane transporter activity; transmembrane transporter activity; transporter activity
Process: transmembrane transport; organic acid transport; carboxylic acid transport; transport; establishment of localization; tricarboxylic acid transport; citrate transport

References:
PMID 15489334, PMID 16959974, PMID 10094567, PMID 10987646, PMID 17952075, PMID 18252221, PMID 18252222, PMID 18172690, PMID 8421497, PMID 7601462, PMID 1509264, PMID 11310796, PMID 11601658, PMID 15262401, PMID 7874125, PMID 7762554, PMID 9259203, PMID 10671067, PMID 10649493, PMID 12163334, PMID 12876664, PMID 12727022, PMID 12713581, PMID 15889046, PMID 17236130, PMID 17385796